Thyroglobulin-3-5-diiodotyrosines (cpd28266) in ModelSEED biochemistry

formula C9H8I2NO2R2, charge 1; SMILES *[NH2+][C@@H](Cc1cc(I)c(O)c(I)c1)C(*)=O

Synonyms: 3,5-diiodo-L-tyrosine residue; a [thyroglobulin]-3,5-diiodotyrosine

MetaCyc Thyroglobulin-3-5-diiodotyrosines; ChEBI 90871

Formed in:
- H2O2 + H+ + I- + Thyroglobulin-3-iodotyrosines <=> 2 H2O + Thyroglobulin-3-5-diiodotyrosines (rxn20942, EC 1.11.1.8)
Consumed in:
- H2O2 + Thyroglobulin-3-5-diiodotyrosines + Thyroglobulin-3-iodotyrosines <=> 2 H2O + H+ + Thyroglobulin-aminoacrylates + Thyroglobulin-triiodothyronines (rxn20944, EC 1.11.1.8)
- H2O2 + 2 Thyroglobulin-3-5-diiodotyrosines <=> 2 H2O + H+ + Thyroglobulin-L-thyroxines + Thyroglobulin-aminoacrylates (rxn20946, EC 1.11.1.8)